hypothetical protein (PA1735)

Organism: Pseudomonas aeruginosa PAO1
Location: Cytoplasmic Membrane
General function: transmembrane transport